# PHGDH
Type: protein
Organism: Homo sapiens
Identifier: O43175
Protein name: D-3-phosphoglycerate dehydrogenase

Curated causal relations that act on it:
- NFYA (Nuclear transcription factor Y subunit alpha) increases the expression of PHGDH by transcriptional regulation (indirect).
  Evidence (PMID 18378410; Homo sapiens): Positive regulation of promoter activity of human 3-phosphoglycerate dehydrogenase (PHGDH) gene is mediated by transcription factors Sp1 and NF-Y.
- NFYB (Nuclear transcription factor Y subunit beta) increases the expression of PHGDH by transcriptional regulation (indirect).
  Evidence (PMID 18378410; Homo sapiens): Positive regulation of promoter activity of human 3-phosphoglycerate dehydrogenase (PHGDH) gene is mediated by transcription factors Sp1 and NF-Y.
- NFYC (Nuclear transcription factor Y subunit gamma) increases the expression of PHGDH by transcriptional regulation (indirect).
  Evidence (PMID 18378410; Homo sapiens): Positive regulation of promoter activity of human 3-phosphoglycerate dehydrogenase (PHGDH) gene is mediated by transcription factors Sp1 and NF-Y.
- SP1 (Transcription factor Sp1) increases the expression of PHGDH by transcriptional regulation (indirect).
  Evidence (PMID 18378410; Homo sapiens): Positive regulation of promoter activity of human 3-phosphoglycerate dehydrogenase (PHGDH) gene is mediated by transcription factors Sp1 and NF-Y.
- HOXA10 (Homeobox protein Hox-A10) represses the expression of PHGDH by transcriptional regulation (indirect).
  Evidence (PMID 19778996; Homo sapiens): PHGDH is expressed in both endometrial epithelial and stromal cells. HOXA10 represses endometrial PHGDH expression.
- PRKN (E3 ubiquitin-protein ligase parkin) destabilizes PHGDH by ubiquitination at Lys330 (SAFSPHTkPWIGLAE).
  Evidence (PMID 32478681; Homo sapiens, A-549 cell, Hs-578T cell): Parkin binds to PHGDH and degrades it through ubiquitination to inhibit serine synthesis, which contributes greatly to the tumor-suppressive function of Parkin.